Curated chemical-gene interactions, Comparative Toxicogenomics Database
Organism: Homo sapiens

The compound results in decreased activity of protein:
- KCNH2 (PMID 28551711)

The compound results in increased secretion of protein:
- PRL (PMID 10525070)

Interactions in context:
- the compound inhibits the reaction [(2-(2',6'-dimethoxy)phenoxyethylamino)methylbenzo-1,4-dioxane binds to HTR1A protein] (PMID 2891550)

Compound: Chlorprothixene (MeSH D002749)
